Glycan: (GlcNAc)1 (LFucNAm)1 (gro-L3,9dgalNon-2-ulop5N7NAc)1
KEGG glycan G09986

[Properties]
Mass: 666.7
Composition: (GlcNAc)1 (LFucNAm)1 (gro-L3,9dgalNon-2-ulop5N7NAc)1

[Cross-references]
CCSD
GlyTouCan: G74192HH
JCGGDB: JCGG-STR015085
